Pathway figure: (A and B) Illustration of classical and non-classical Wnt/Beta-catenin signaling pathways
Paper: SPAG5, the upstream protein of Wnt and the target of curcumin, inhibits hepatocellular carcinoma. Huiyang Li, et al. Oncol Rep. 2023 Sep;50(3). PMC10433440, F6
Text mining of the figure suggests these Homo sapiens genes: LAP, CTNNB1, APC

Caption: (A and B) Illustration of classical and non-classical Wnt/β-catenin signaling pathways. (C and D) Description of the regulatory role of SPAG5 in the Wnt signaling pathway, and the indirect regulation of Wnt through the effect of curcumin on SPAG5. SPAG5, sperm-associated antigen; Cur, curcumin
